# Complex lethal osteochondrodysplasia
KEGG disease H02280
Also called: Osteochondrodysplasia, complex lethal, Symoens-Barnes-Gistelinck type
Category: Congenital malformation

Osteochondrodysplasia, complex lethal, Symoens-Barnes-Gistelinck type (OCLSBG) is characterized by fetal lethality, severe hypomineralization of the entire skeleton and intra-uterine fractures, and multiple congenital developmental anomalies affecting the brain, lungs, and kidneys. It has been demonstrated that TAPT1 mutations underlie this disease. TAPT1 is a centrosome and/or ciliary basal body protein that could have a dual role in cartilage and bone development. First, it affects intracellular protein trafficking and organization of cellular organelles. Second, TAPT1 could play a role in ciliary assembly and signaling, and influence osteoblast and/or chondrocyte differentiation.

Genes:
  TAPT1 (transmembrane anterior posterior transformation 1)

Classification:
  Human diseases in ICD-11 classification > 20 Developmental anomalies > Multiple developmental anomalies or syndromes > LD24  Syndromes with skeletal anomalies as a major feature

Cross-references:
  ICD-11: LD24.Y
  OMIM: 616897

References:
  Symoens S et al. Genetic Defects in TAPT1 Disrupt Ciliogenesis and Cause a Complex Lethal Osteochondrodysplasia. Am J Hum Genet 97:521-34 (2015) doi:10.1016/j.ajhg.2015.08.009
